# 2-hydroxycyclohexan-1-one,NADPH:oxygen 2-oxidoreductase (1,2-lactonizing)
KEGG reaction R03281

## Equation
2-Hydroxycyclohexan-1-one + Oxygen + NADPH + H+ <=> 6-Hydroxyhexan-6-olide + NADP+ + H2O

## Compounds
* H2O (C00001, H2O)
* NADPH (C00005, C21H30N7O17P3)
* NADP+ (C00006, C21H29N7O17P3)
* Oxygen (C00007, O2)
* H+ (C00080, H)
* 2-Hydroxycyclohexan-1-one (C01147, C6H10O2)
* 6-Hydroxyhexan-6-olide (C03241, C6H10O3)

## Substrate-product pairs
* NADPH / NADP+ (RC00001)
* 2-Hydroxycyclohexan-1-one / 6-Hydroxyhexan-6-olide (RC00898)

## Pathways
* Caprolactam degradation (map00930)

## Enzymes
* 2-hydroxycyclohexanone 2-monooxygenase (EC 1.14.13.66)

## Comment
* subsequently R05098

## Cross-references
* RHEA: 10651
